GPR65-mediated signaling via G-alpha-s ("stimulatory", activating adenylate cyclase) following activation by protons (Human).
Organism: Homo sapiens
Type: Gene Ontology causal activity model
Gene products: ADCY6, GNAS, GPR65

Steps, upstream to downstream:
1. G protein-coupled receptor activity, enabled by GPR65 [PMID 39753132]
   input: GNAS [PMID 39753132]
   occurs in: plasma membrane [PMID 37722051]
   part of: cellular response to acidic pH (part of adenylate cyclase-activating G protein-coupled receptor signaling pathway) [PMID 39753132]
   small-molecule activator (+): hydron
   directly positively regulates (+) step 2 (GNAS G protein activity) [PMID 37963465]

2. G protein activity, enabled by GNAS [PMID 17110384]
   occurs in: cytoplasmic side of plasma membrane [PMID 12135370]
   part of: cellular response to acidic pH (part of adenylate cyclase-activating G protein-coupled receptor signaling pathway) [PMID 39753132]
   directly positively regulates (+) step 3 (ADCY6 adenylate cyclase activity) [PMID 17110384]

3. adenylate cyclase activity, enabled by ADCY6 [PMID 17916776, PMID 23842570]
   output: 3',5'-cyclic AMP [PMID 17916776, PMID 23842570]
   part of: adenylate cyclase-activating G protein-coupled receptor signaling pathway [PMID 17110384]